Curated chemical-gene interactions, Comparative Toxicogenomics Database
Organism: Danio rerio

The compound results in increased expression of mRNA:
- casp8, crhb, cxcl18b, sod2, thraa, thrb, tnfb, tp53, tshba (PMID 29091792)
- crhr1, esr1, TNF (PMID 36084721)
- CPT1 (PMID 36642268)

The compound affects the expression of mRNA:
- ar, cyp11a1.1, cyp17a1, cyp19a1a, cyp19a1b, fshb, fshr, gnrh2, gnrh3, hsd3b2, lhb, vtg1 (PMID 36006007)

The compound results in decreased expression of mRNA:
- baxa, casp9, thraa, tp53 (PMID 36084721)
- cyp19a1a, esr1, il1b (PMID 29091792)

The compound results in increased activity of protein:
- casp3a, sod1 (PMID 36084721)

The compound results in decreased activity of protein:
- cyp27a3 (PMID 36084721)

Interactions in context:
- [Cadmium Chloride co-treated with the compound] results in increased expression of ACACA mRNA (PMID 36642268)
- [Cadmium Chloride co-treated with the compound] results in increased expression of ACOX3 mRNA (PMID 36642268)
- [iprodione co-treated with the compound] results in decreased expression of BAXA mRNA (PMID 29091792)
- [iprodione co-treated with pyrimethanil co-treated with the compound] results in increased expression of BAXA mRNA (PMID 29091792)
- [pyrimethanil co-treated with the compound] results in increased expression of BAXA mRNA (PMID 29091792)
- [pyrimethanil co-treated with pyrachlostrobin co-treated with the compound] results in increased expression of BAXA mRNA (PMID 29091792)
- [iprodione co-treated with the compound] results in decreased expression of CASP8 mRNA (PMID 29091792)
- [iprodione co-treated with pyrachlostrobin co-treated with the compound co-treated with iprodione] results in increased expression of CASP8 mRNA (PMID 29091792)
- [iprodione co-treated with pyrachlostrobin co-treated with the compound] results in increased expression of CASP8 mRNA (PMID 29091792)
- [iprodione co-treated with pyrimethanil co-treated with the compound] results in increased expression of CASP8 mRNA (PMID 29091792)
- [Cadmium co-treated with the compound] results in increased expression of CASP9 mRNA (PMID 36084721)
- [iprodione co-treated with the compound] results in decreased expression of CASP9 mRNA (PMID 29091792)
- [iprodione co-treated with pyrimethanil co-treated with the compound] results in decreased expression of CASP9 mRNA (PMID 29091792)
- [pyrachlostrobin co-treated with pyrimethanil co-treated with the compound] results in decreased expression of CASP9 mRNA (PMID 29091792)
- [iprodione co-treated with the compound] results in decreased expression of CAT mRNA (PMID 29091792)
- [iprodione co-treated with pyrimethanil co-treated with the compound] results in increased expression of CAT mRNA (PMID 29091792)
- [pyrimethanil co-treated with pyrachlostrobin co-treated with the compound] results in increased expression of CAT mRNA (PMID 29091792)
- Cadmium Chloride promotes the reaction [the compound results in increased expression of CPT1 mRNA] (PMID 36642268)
- [iprodione co-treated with the compound] results in increased expression of CRHB mRNA (PMID 29091792)
- [iprodione co-treated with pyrachlostrobin co-treated with the compound] results in increased expression of CRHB mRNA (PMID 29091792)
- [iprodione co-treated with pyrimethanil co-treated with pyrachlostrobin co-treated with the compound] results in increased expression of CRHB mRNA (PMID 29091792)
- [pyrimethanil co-treated with pyrachlostrobin co-treated with the compound] results in decreased expression of CRHB mRNA (PMID 29091792)
- [iprodione co-treated with the compound] results in increased expression of CXCL18B mRNA (PMID 29091792)
- [iprodione co-treated with pyrimethanil co-treated with the compound] affects the expression of CXCL18B mRNA (PMID 29091792)
- [iprodione co-treated with pyrimethanil co-treated with pyrachlostrobin co-treated with the compound] results in increased expression of CXCL18B mRNA (PMID 29091792)
- [pyrachlostrobin co-treated with the compound] affects the expression of CXCL18B mRNA (PMID 29091792)
- [pyrimethanil co-treated with pyrachlostrobin co-treated with the compound] results in decreased expression of CXCL18B mRNA (PMID 29091792)
- [Cadmium co-treated with the compound] results in increased expression of CYP19A1A mRNA (PMID 36084721)
- [iprodione co-treated with the compound] results in increased expression of CYP19A1A mRNA (PMID 29091792)
- [iprodione co-treated with pyrachlostrobin co-treated with the compound] results in decreased expression of CYP19A1A mRNA (PMID 29091792)
- [iprodione co-treated with pyrimethanil co-treated with the compound] results in increased expression of CYP19A1A mRNA (PMID 29091792)
- [iprodione co-treated with pyrimethanil co-treated with pyrachlostrobin co-treated with the compound] results in increased expression of CYP19A1A mRNA (PMID 29091792)
- [pyrimethanil co-treated with the compound] results in decreased expression of CYP19A1A mRNA (PMID 29091792)
- [pyrimethanil co-treated with pyrachlostrobin co-treated with the compound] results in increased expression of CYP19A1A mRNA (PMID 29091792)
- [iprodione co-treated with the compound] affects the expression of ESR1 mRNA (PMID 29091792)
- [iprodione co-treated with pyrimethanil co-treated with the compound] results in increased expression of ESR1 mRNA (PMID 29091792)
- [iprodione co-treated with pyrimethanil co-treated with pyrachlostrobin co-treated with the compound] affects the expression of ESR1 mRNA (PMID 29091792)
- [pyrimethanil co-treated with the compound] results in increased expression of ESR1 mRNA (PMID 29091792)
- [pyrimethanil co-treated with pyrachlostrobin co-treated with the compound] results in increased expression of ESR1 mRNA (PMID 29091792)
- [the compound co-treated with Cadmium Chloride] results in decreased expression of FABP6 mRNA (PMID 36642268)
- [Cadmium Chloride co-treated with the compound] results in increased expression of FASN mRNA (PMID 36642268)
- [Cadmium Chloride co-treated with the compound] results in increased expression of GCK mRNA (PMID 36642268)
- [Cadmium Chloride co-treated with the compound] results in increased expression of HK1 mRNA (PMID 36642268)
- [iprodione co-treated with pyrachlostrobin co-treated with the compound] results in increased expression of IL1B mRNA (PMID 29091792)
- [iprodione co-treated with pyrimethanil co-treated with the compound] results in increased expression of IL1B mRNA (PMID 29091792)
- [iprodione co-treated with pyrimethanil co-treated with pyrachlostrobin co-treated with the compound] results in increased expression of IL1B mRNA (PMID 29091792)
- [pyrachlostrobin co-treated with the compound] results in increased expression of IL1B mRNA (PMID 29091792)
- [pyrimethanil co-treated with the compound] results in decreased expression of IL1B mRNA (PMID 29091792)
- [pyrimethanil co-treated with pyrachlostrobin co-treated with the compound] results in increased expression of IL1B mRNA (PMID 29091792)
- [Cadmium Chloride co-treated with the compound] results in decreased expression of PCK1 mRNA (PMID 36642268)
- [Cadmium Chloride co-treated with the compound] results in decreased expression of PPARAB mRNA (PMID 36642268)
- [iprodione co-treated with the compound] results in decreased expression of SOD1 mRNA (PMID 29091792)
- [iprodione co-treated with pyrachlostrobin co-treated with the compound] results in increased expression of SOD1 mRNA (PMID 29091792)
- [iprodione co-treated with pyrachlostrobin co-treated with the compound co-treated with pyrimethanil] results in increased expression of SOD2 mRNA (PMID 29091792)
- [iprodione co-treated with pyrachlostrobin co-treated with the compound] results in increased expression of SOD2 mRNA (PMID 29091792)
- [iprodione co-treated with the compound] results in decreased expression of THRAA mRNA (PMID 29091792)
- [iprodione co-treated with pyrachlostrobin co-treated with the compound] results in increased expression of THRAA mRNA (PMID 29091792)
- [iprodione co-treated with pyrimethanil co-treated with the compound] results in increased expression of THRAA mRNA (PMID 29091792)
- [pyrachlostrobin co-treated with the compound] results in increased expression of THRAA mRNA (PMID 29091792)
- [pyrachlostrobin co-treated with iprodione co-treated with pyrimethanil co-treated with the compound] results in increased expression of THRAA mRNA (PMID 29091792)
- [Cadmium co-treated with the compound] results in increased expression of THRAB mRNA (PMID 36084721)
- [iprodione co-treated with the compound] results in decreased expression of THRB mRNA (PMID 29091792)
- [iprodione co-treated with pyrachlostrobin co-treated with the compound] results in increased expression of THRB mRNA (PMID 29091792)
- [iprodione co-treated with pyrimethanil co-treated with the compound] results in decreased expression of THRB mRNA (PMID 29091792)
- [iprodione co-treated with pyrimethanil co-treated with pyrachlostrobin co-treated with the compound] results in increased expression of THRB mRNA (PMID 29091792)
- [pyrachlostrobin co-treated with the compound] results in increased expression of THRB mRNA (PMID 29091792)
- [pyrimethanil co-treated with the compound] results in increased expression of THRB mRNA (PMID 29091792)
- [pyrimethanil co-treated with pyrachlostrobin co-treated with the compound] results in increased expression of THRB mRNA (PMID 29091792)
- [Cadmium co-treated with the compound] results in decreased expression of TNF mRNA (PMID 36084721)
- [iprodione co-treated with the compound] results in increased expression of TNFB mRNA (PMID 29091792)
- [iprodione co-treated with pyrachlostrobin co-treated with the compound] results in increased expression of TNFB mRNA (PMID 29091792)
- [iprodione co-treated with pyrimethanil co-treated with the compound] results in increased expression of TNFB mRNA (PMID 29091792)
- [iprodione co-treated with pyrimethanil co-treated with pyrachlostrobin co-treated with the compound] results in increased expression of TNFB mRNA (PMID 29091792)
- [pyrachlostrobin co-treated with the compound] affects the expression of TNFB mRNA (PMID 29091792)
- [pyrimethanil co-treated with the compound] results in decreased expression of TNFB mRNA (PMID 29091792)
- [pyrimethanil co-treated with pyrachlostrobin co-treated with the compound] results in increased expression of TNFB mRNA (PMID 29091792)
- [Cadmium co-treated with the compound] results in increased expression of TP53 mRNA (PMID 36084721)
- [iprodione co-treated with the compound] results in decreased expression of TP53 mRNA (PMID 29091792)
- [iprodione co-treated with pyrimethanil co-treated with the compound] results in increased expression of TP53 mRNA (PMID 29091792)
- [iprodione co-treated with pyrimethanil co-treated with pyrachlostrobin co-treated with the compound] results in increased expression of TP53 mRNA (PMID 29091792)
- [pyrimethanil co-treated with the compound] results in increased expression of TP53 mRNA (PMID 29091792)
- [pyrimethanil co-treated with pyrachlostrobin co-treated with the compound] results in increased expression of TP53 mRNA (PMID 29091792)
- [iprodione co-treated with the compound] results in decreased expression of TSHBA mRNA (PMID 29091792)
- [iprodione co-treated with pyrachlostrobin co-treated with the compound] results in increased expression of TSHBA mRNA (PMID 29091792)
- [iprodione co-treated with pyrimethanil co-treated with the compound] results in increased expression of TSHBA mRNA (PMID 29091792)
- [iprodione co-treated with pyrimethanil co-treated with pyrachlostrobin co-treated with the compound] results in increased expression of TSHBA mRNA (PMID 29091792)
- [pyrimethanil co-treated with the compound] results in decreased expression of TSHBA mRNA (PMID 29091792)

Effects on cell and tissue processes:
- [the compound co-treated with Cadmium Chloride] affects cellular amino acid homeostasis, in Embryo, Nonmammalian (PMID 36642268)
- [the compound co-treated with Cadmium Chloride] results in decreased glucose homeostasis, in Embryo, Nonmammalian (PMID 36642268)
- [the compound co-treated with Cadmium Chloride] affects glycolipid metabolic process, in Embryo, Nonmammalian (PMID 36642268)
- the compound affects membrane lipid catabolic process, in Embryo, Nonmammalian (PMID 36084721)
- [the compound co-treated with Cadmium Chloride] results in increased negative regulation of heart rate, in Heart (PMID 36642268)
- [the compound co-treated with Cadmium Chloride] results in increased negative regulation of triglyceride biosynthetic process, in Embryo, Nonmammalian (PMID 36642268)
- the compound affects regulation of hormone biosynthetic process, in Gonads (PMID 36006007)
- the compound inhibits the reaction [pyrachlostrobin results in increased response to fungicide], in Embryo, Nonmammalian (PMID 29091792)
- the compound promotes the reaction [iprodione results in increased response to fungicide], in Embryo, Nonmammalian (PMID 29091792)
- the compound promotes the reaction [pyrimethanil results in increased response to fungicide], in Embryo, Nonmammalian (PMID 29091792)
- the compound results in increased response to fungicide, in Embryo, Nonmammalian (PMID 29091792)
- [iprodione co-treated with pyrachlostrobin] promotes the reaction [the compound results in increased response to fungicide], in Embryo, Nonmammalian (PMID 29091792)
- [iprodione co-treated with pyrimethanil co-treated with the compound] results in increased response to fungicide, in Embryo, Nonmammalian (PMID 29091792)
- iprodione promotes the reaction [the compound results in increased response to fungicide], in Embryo, Nonmammalian (PMID 29091792)
- [pyrachlostrobin co-treated with pyrimethanil co-treated with the compound] results in increased response to fungicide, in Embryo, Nonmammalian (PMID 29091792)
- pyrachlostrobin inhibits the reaction [the compound results in increased response to fungicide], in Embryo, Nonmammalian (PMID 29091792)
- pyrimethanil promotes the reaction [the compound results in increased response to fungicide], in Embryo, Nonmammalian (PMID 29091792)
- the compound affects riboflavin metabolic process, in Embryo, Nonmammalian (PMID 36642268)
- [the compound co-treated with Cadmium Chloride] affects swim bladder development, in Lung (PMID 36642268)

Compound: acetamiprid (MeSH C464485)
